Nitrates (part 8 of 10)
Mus musculus, Comparative Toxicogenomics Database, MeSH D009566

- [Particulate Matter results in increased abundance of Nitrates] which results in increased expression of RAB5A mRNA (PMID 35964746)
- [Particulate Matter results in increased abundance of Nitrates] which results in increased expression of RAB6B mRNA (PMID 35964746)
- [Particulate Matter results in increased abundance of Nitrates] which results in increased expression of RAB7 mRNA (PMID 35964746)
- [Particulate Matter results in increased abundance of Nitrates] which results in increased expression of RAB8A mRNA (PMID 35964746)
- [Particulate Matter results in increased abundance of Nitrates] which results in increased expression of RAB9 mRNA (PMID 35964746)
- [Particulate Matter results in increased abundance of Nitrates] which results in increased expression of RABAC1 mRNA (PMID 35964746)
- [Particulate Matter results in increased abundance of Nitrates] which results in increased expression of RABEP2 mRNA (PMID 35964746)
- [Particulate Matter results in increased abundance of Nitrates] which results in increased expression of RAC1 mRNA (PMID 35964746)
- [Particulate Matter results in increased abundance of Nitrates] which results in increased expression of RAD23B mRNA (PMID 35964746)
- [Particulate Matter results in increased abundance of Nitrates] which results in increased expression of RAD9A mRNA (PMID 35964746)
- [Particulate Matter results in increased abundance of Nitrates] which results in increased expression of RAE1 mRNA (PMID 35964746)
- [Particulate Matter results in increased abundance of Nitrates] which results in increased expression of RALGPS2 mRNA (PMID 35964746)
- [Particulate Matter results in increased abundance of Nitrates] which results in increased expression of RAMP1 mRNA (PMID 35964746)
- [Particulate Matter results in increased abundance of Nitrates] which results in increased expression of RAP1B mRNA (PMID 35964746)
- [Particulate Matter results in increased abundance of Nitrates] which results in increased expression of RAP2A mRNA (PMID 35964746)
- [Particulate Matter results in increased abundance of Nitrates] which results in increased expression of RAP2C mRNA (PMID 35964746)
- [Particulate Matter results in increased abundance of Nitrates] which results in increased expression of RASA3 mRNA (PMID 35964746)
- [Particulate Matter results in increased abundance of Nitrates] which results in increased expression of RASGRP1 mRNA (PMID 35964746)
- [Particulate Matter results in increased abundance of Nitrates] which results in increased expression of RASGRP2 mRNA (PMID 35964746)
- [Particulate Matter results in increased abundance of Nitrates] which results in increased expression of RASGRP3 mRNA (PMID 35964746)
- [Particulate Matter results in increased abundance of Nitrates] which results in increased expression of RASL10A mRNA (PMID 35964746)
- [Particulate Matter results in increased abundance of Nitrates] which results in increased expression of RASSF2 mRNA (PMID 35964746)
- [Particulate Matter results in increased abundance of Nitrates] which results in increased expression of RBBP7 mRNA (PMID 35964746)
- [Particulate Matter results in increased abundance of Nitrates] which results in increased expression of RBFA mRNA (PMID 35964746)
- [Particulate Matter results in increased abundance of Nitrates] which results in increased expression of RBIS mRNA (PMID 35964746)
- [Particulate Matter results in increased abundance of Nitrates] which results in increased expression of RBM10 mRNA (PMID 35964746)
- [Particulate Matter results in increased abundance of Nitrates] which results in increased expression of RBM15B mRNA (PMID 35964746)
- [Particulate Matter results in increased abundance of Nitrates] which results in increased expression of RBM17 mRNA (PMID 35964746)
- [Particulate Matter results in increased abundance of Nitrates] which results in increased expression of RBM39 mRNA (PMID 35964746)
- [Particulate Matter results in increased abundance of Nitrates] which results in increased expression of RBM43 mRNA (PMID 35964746)
- [Particulate Matter results in increased abundance of Nitrates] which results in increased expression of RBMXL1 mRNA (PMID 35964746)
- [Particulate Matter results in increased abundance of Nitrates] which results in increased expression of RBPMS2 mRNA (PMID 35964746)
- [Particulate Matter results in increased abundance of Nitrates] which results in increased expression of RBX1 mRNA (PMID 35964746)
- [Particulate Matter results in increased abundance of Nitrates] which results in increased expression of RCC2 mRNA (PMID 35964746)
- [Particulate Matter results in increased abundance of Nitrates] which results in increased expression of RCE1 mRNA (PMID 35964746)
- [Particulate Matter results in increased abundance of Nitrates] which results in increased expression of RCHY1 mRNA (PMID 35964746)
- [Particulate Matter results in increased abundance of Nitrates] which results in increased expression of RCL1 mRNA (PMID 35964746)
- [Particulate Matter results in increased abundance of Nitrates] which results in increased expression of RCN3 mRNA (PMID 35964746)
- [Particulate Matter results in increased abundance of Nitrates] which results in increased expression of RCSD1 mRNA (PMID 35964746)
- [Particulate Matter results in increased abundance of Nitrates] which results in increased expression of RDH12 mRNA (PMID 35964746)
- [Particulate Matter results in increased abundance of Nitrates] which results in increased expression of RDH14 mRNA (PMID 35964746)
- [Particulate Matter results in increased abundance of Nitrates] which results in increased expression of RDM1 mRNA (PMID 35964746)
- [Particulate Matter results in increased abundance of Nitrates] which results in increased expression of REEP5 mRNA (PMID 35964746)
- [Particulate Matter results in increased abundance of Nitrates] which results in increased expression of RELA mRNA (PMID 35964746)
- [Particulate Matter results in increased abundance of Nitrates] which results in increased expression of RELB mRNA (PMID 35964746)
- [Particulate Matter results in increased abundance of Nitrates] which results in increased expression of RER1 mRNA (PMID 35964746)
- [Particulate Matter results in increased abundance of Nitrates] which results in increased expression of RETREG3 mRNA (PMID 35964746)
- [Particulate Matter results in increased abundance of Nitrates] which results in increased expression of REXO4 mRNA (PMID 35964746)
- [Particulate Matter results in increased abundance of Nitrates] which results in increased expression of RFC2 mRNA (PMID 35964746)
- [Particulate Matter results in increased abundance of Nitrates] which results in increased expression of RFTN1 mRNA (PMID 35964746)
- [Particulate Matter results in increased abundance of Nitrates] which results in increased expression of RGS10 mRNA (PMID 35964746)
- [Particulate Matter results in increased abundance of Nitrates] which results in increased expression of RGS18 mRNA (PMID 35964746)
- [Particulate Matter results in increased abundance of Nitrates] which results in increased expression of RGS19 mRNA (PMID 35964746)
- [Particulate Matter results in increased abundance of Nitrates] which results in increased expression of RHBDF2 mRNA (PMID 35964746)
- [Particulate Matter results in increased abundance of Nitrates] which results in increased expression of RHOBTB2 mRNA (PMID 35964746)
- [Particulate Matter results in increased abundance of Nitrates] which results in increased expression of RHOF mRNA (PMID 35964746)
- [Particulate Matter results in increased abundance of Nitrates] which results in increased expression of RHOG mRNA (PMID 35964746)
- [Particulate Matter results in increased abundance of Nitrates] which results in increased expression of RHOH mRNA (PMID 35964746)
- [Particulate Matter results in increased abundance of Nitrates] which results in increased expression of RHOJ mRNA (PMID 35964746)
- [Particulate Matter results in increased abundance of Nitrates] which results in increased expression of RIC8A mRNA (PMID 35964746)
- [Particulate Matter results in increased abundance of Nitrates] which results in increased expression of RIDA mRNA (PMID 35964746)
- [Particulate Matter results in increased abundance of Nitrates] which results in increased expression of RIN3 mRNA (PMID 35964746)
- [Particulate Matter results in increased abundance of Nitrates] which results in increased expression of RIPOR1 mRNA (PMID 35964746)
- [Particulate Matter results in increased abundance of Nitrates] which results in increased expression of RMND5B mRNA (PMID 35964746)
- [Particulate Matter results in increased abundance of Nitrates] which results in increased expression of RNASE6 mRNA (PMID 35964746)
- [Particulate Matter results in increased abundance of Nitrates] which results in increased expression of RNASEH1 mRNA (PMID 35964746)
- [Particulate Matter results in increased abundance of Nitrates] which results in increased expression of RNASEH2A mRNA (PMID 35964746)
- [Particulate Matter results in increased abundance of Nitrates] which results in increased expression of RNASEH2C mRNA (PMID 35964746)
- [Particulate Matter results in increased abundance of Nitrates] which results in increased expression of RNF126 mRNA (PMID 35964746)
- [Particulate Matter results in increased abundance of Nitrates] which results in increased expression of RNF181 mRNA (PMID 35964746)
- [Particulate Matter results in increased abundance of Nitrates] which results in increased expression of RNF19B mRNA (PMID 35964746)
- [Particulate Matter results in increased abundance of Nitrates] which results in increased expression of RNF31 mRNA (PMID 35964746)
- [Particulate Matter results in increased abundance of Nitrates] which results in increased expression of RNF40 mRNA (PMID 35964746)
- [Particulate Matter results in increased abundance of Nitrates] which results in increased expression of RNF41 mRNA (PMID 35964746)
- [Particulate Matter results in increased abundance of Nitrates] which results in increased expression of ROCK2 mRNA (PMID 35964746)
- [Particulate Matter results in increased abundance of Nitrates] which results in increased expression of RP2 mRNA (PMID 35964746)
- [Particulate Matter results in increased abundance of Nitrates] which results in increased expression of RP9 mRNA (PMID 35964746)
- [Particulate Matter results in increased abundance of Nitrates] which results in increased expression of RPA1 mRNA (PMID 35964746)
- [Particulate Matter results in increased abundance of Nitrates] which results in increased expression of RPA2 mRNA (PMID 35964746)
- [Particulate Matter results in increased abundance of Nitrates] which results in increased expression of RPF1 mRNA (PMID 35964746)
- [Particulate Matter results in increased abundance of Nitrates] which results in increased expression of RPIA mRNA (PMID 35964746)
- [Particulate Matter results in increased abundance of Nitrates] which results in increased expression of RPL13A mRNA (PMID 35964746)
- [Particulate Matter results in increased abundance of Nitrates] which results in increased expression of RPL14-PS1 mRNA (PMID 35964746)
- [Particulate Matter results in increased abundance of Nitrates] which results in increased expression of RPL18 mRNA (PMID 35964746)
- [Particulate Matter results in increased abundance of Nitrates] which results in increased expression of RPL22 mRNA (PMID 35964746)
- [Particulate Matter results in increased abundance of Nitrates] which results in increased expression of RPL30 mRNA (PMID 35964746)
- [Particulate Matter results in increased abundance of Nitrates] which results in increased expression of RPL36 mRNA (PMID 35964746)
- [Particulate Matter results in increased abundance of Nitrates] which results in increased expression of RPL6 mRNA (PMID 35964746)
- [Particulate Matter results in increased abundance of Nitrates] which results in increased expression of RPL7L1 mRNA (PMID 35964746)
- [Particulate Matter results in increased abundance of Nitrates] which results in increased expression of RPL8 mRNA (PMID 35964746)
- [Particulate Matter results in increased abundance of Nitrates] which results in increased expression of RPN1 mRNA (PMID 35964746)
- [Particulate Matter results in increased abundance of Nitrates] which results in increased expression of RPN2 mRNA (PMID 35964746)
- [Particulate Matter results in increased abundance of Nitrates] which results in increased expression of RPS11 mRNA (PMID 35964746)
- [Particulate Matter results in increased abundance of Nitrates] which results in increased expression of RPS15 mRNA (PMID 35964746)
- [Particulate Matter results in increased abundance of Nitrates] which results in increased expression of RPS17 mRNA (PMID 35964746)
- [Particulate Matter results in increased abundance of Nitrates] which results in increased expression of RPS19 mRNA (PMID 35964746)
- [Particulate Matter results in increased abundance of Nitrates] which results in increased expression of RPS19BP1 mRNA (PMID 35964746)
- [Particulate Matter results in increased abundance of Nitrates] which results in increased expression of RPS27L mRNA (PMID 35964746)
- [Particulate Matter results in increased abundance of Nitrates] which results in increased expression of RPS3 mRNA (PMID 35964746)
- [Particulate Matter results in increased abundance of Nitrates] which results in increased expression of RPS3A2 mRNA (PMID 35964746)
- [Particulate Matter results in increased abundance of Nitrates] which results in increased expression of RPS4X mRNA (PMID 35964746)
- [Particulate Matter results in increased abundance of Nitrates] which results in increased expression of RPSA mRNA (PMID 35964746)
- [Particulate Matter results in increased abundance of Nitrates] which results in increased expression of RPUSD4 mRNA (PMID 35964746)
- [Particulate Matter results in increased abundance of Nitrates] which results in increased expression of RRBP1 mRNA (PMID 35964746)
- [Particulate Matter results in increased abundance of Nitrates] which results in increased expression of RRM1 mRNA (PMID 35964746)
- [Particulate Matter results in increased abundance of Nitrates] which results in increased expression of RRP1 mRNA (PMID 35964746)
- [Particulate Matter results in increased abundance of Nitrates] which results in increased expression of RRP36 mRNA (PMID 35964746)
- [Particulate Matter results in increased abundance of Nitrates] which results in increased expression of RRP8 mRNA (PMID 35964746)
- [Particulate Matter results in increased abundance of Nitrates] which results in increased expression of RRP9 mRNA (PMID 35964746)
- [Particulate Matter results in increased abundance of Nitrates] which results in increased expression of RRS1 mRNA (PMID 35964746)
- [Particulate Matter results in increased abundance of Nitrates] which results in increased expression of RSL24D1 mRNA (PMID 35964746)
- [Particulate Matter results in increased abundance of Nitrates] which results in increased expression of RSU1 mRNA (PMID 35964746)
- [Particulate Matter results in increased abundance of Nitrates] which results in increased expression of RTCA mRNA (PMID 35964746)
- [Particulate Matter results in increased abundance of Nitrates] which results in increased expression of RTCB mRNA (PMID 35964746)
- [Particulate Matter results in increased abundance of Nitrates] which results in increased expression of RTF2 mRNA (PMID 35964746)
- [Particulate Matter results in increased abundance of Nitrates] which results in increased expression of RTL8C mRNA (PMID 35964746)
- [Particulate Matter results in increased abundance of Nitrates] which results in increased expression of RTN3 mRNA (PMID 35964746)
- [Particulate Matter results in increased abundance of Nitrates] which results in increased expression of RTN4 mRNA (PMID 35964746)
- [Particulate Matter results in increased abundance of Nitrates] which results in increased expression of RTN4IP1 mRNA (PMID 35964746)
- [Particulate Matter results in increased abundance of Nitrates] which results in increased expression of RTRAF mRNA (PMID 35964746)
- [Particulate Matter results in increased abundance of Nitrates] which results in increased expression of RUBCN mRNA (PMID 35964746)
- [Particulate Matter results in increased abundance of Nitrates] which results in increased expression of RUBCNL mRNA (PMID 35964746)
- [Particulate Matter results in increased abundance of Nitrates] which results in increased expression of RUFY1 mRNA (PMID 35964746)
- [Particulate Matter results in increased abundance of Nitrates] which results in increased expression of RUVBL1 mRNA (PMID 35964746)
- [Particulate Matter results in increased abundance of Nitrates] which results in increased expression of RUVBL2 mRNA (PMID 35964746)
- [Particulate Matter results in increased abundance of Nitrates] which results in increased expression of RXRB mRNA (PMID 35964746)
- [Particulate Matter results in increased abundance of Nitrates] which results in increased expression of S100A1 mRNA (PMID 35964746)
- [Particulate Matter results in increased abundance of Nitrates] which results in increased expression of S100A10 mRNA (PMID 35964746)
- [Particulate Matter results in increased abundance of Nitrates] which results in increased expression of S1PR4 mRNA (PMID 35964746)
- [Particulate Matter results in increased abundance of Nitrates] which results in increased expression of SAE1 mRNA (PMID 35964746)
- [Particulate Matter results in increased abundance of Nitrates] which results in increased expression of SAFB mRNA (PMID 35964746)
- [Particulate Matter results in increased abundance of Nitrates] which results in increased expression of SAFB2 mRNA (PMID 35964746)
- [Particulate Matter results in increased abundance of Nitrates] which results in increased expression of SAMD14 mRNA (PMID 35964746)
- [Particulate Matter results in increased abundance of Nitrates] which results in increased expression of SAMD9L mRNA (PMID 35964746)
- [Particulate Matter results in increased abundance of Nitrates] which results in increased expression of SAMM50 mRNA (PMID 35964746)
- [Particulate Matter results in increased abundance of Nitrates] which results in increased expression of SAP130 mRNA (PMID 35964746)
- [Particulate Matter results in increased abundance of Nitrates] which results in increased expression of SAP30BP mRNA (PMID 35964746)
- [Particulate Matter results in increased abundance of Nitrates] which results in increased expression of SAP30L mRNA (PMID 35964746)
- [Particulate Matter results in increased abundance of Nitrates] which results in increased expression of SARNP mRNA (PMID 35964746)
- [Particulate Matter results in increased abundance of Nitrates] which results in increased expression of SARS1 mRNA (PMID 35964746)
- [Particulate Matter results in increased abundance of Nitrates] which results in increased expression of SART1 mRNA (PMID 35964746)
- [Particulate Matter results in increased abundance of Nitrates] which results in increased expression of SART3 mRNA (PMID 35964746)
- [Particulate Matter results in increased abundance of Nitrates] which results in increased expression of SASH3 mRNA (PMID 35964746)
- [Particulate Matter results in increased abundance of Nitrates] which results in increased expression of SAV1 mRNA (PMID 35964746)
- [Particulate Matter results in increased abundance of Nitrates] which results in increased expression of SBF1 mRNA (PMID 35964746)
- [Particulate Matter results in increased abundance of Nitrates] which results in increased expression of SBK1 mRNA (PMID 35964746)
- [Particulate Matter results in increased abundance of Nitrates] which results in increased expression of SCAF1 mRNA (PMID 35964746)
- [Particulate Matter results in increased abundance of Nitrates] which results in increased expression of SCAF11 mRNA (PMID 35964746)
- [Particulate Matter results in increased abundance of Nitrates] which results in increased expression of SCAF4 mRNA (PMID 35964746)
- [Particulate Matter results in increased abundance of Nitrates] which results in increased expression of SCAMP1 mRNA (PMID 35964746)
- [Particulate Matter results in increased abundance of Nitrates] which results in increased expression of SCAMP2 mRNA (PMID 35964746)
- [Particulate Matter results in increased abundance of Nitrates] which results in increased expression of SCAND1 mRNA (PMID 35964746)
- [Particulate Matter results in increased abundance of Nitrates] which results in increased expression of SCP2 mRNA (PMID 35964746)
- [Particulate Matter results in increased abundance of Nitrates] which results in increased expression of SCPEP1 mRNA (PMID 35964746)
- [Particulate Matter results in increased abundance of Nitrates] which results in increased expression of SDC4 mRNA (PMID 35964746)
- [Particulate Matter results in increased abundance of Nitrates] which results in increased expression of SDF2 mRNA (PMID 35964746)
- [Particulate Matter results in increased abundance of Nitrates] which results in increased expression of SDF2L1 mRNA (PMID 35964746)
- [Particulate Matter results in increased abundance of Nitrates] which results in increased expression of SDHA mRNA (PMID 35964746)
- [Particulate Matter results in increased abundance of Nitrates] which results in increased expression of SDHAF2 mRNA (PMID 35964746)
- [Particulate Matter results in increased abundance of Nitrates] which results in increased expression of SDHC mRNA (PMID 35964746)
- [Particulate Matter results in increased abundance of Nitrates] which results in increased expression of SDR39U1 mRNA (PMID 35964746)
- [Particulate Matter results in increased abundance of Nitrates] which results in increased expression of SEC11C mRNA (PMID 35964746)
- [Particulate Matter results in increased abundance of Nitrates] which results in increased expression of SEC22B mRNA (PMID 35964746)
- [Particulate Matter results in increased abundance of Nitrates] which results in increased expression of SEC24C mRNA (PMID 35964746)
- [Particulate Matter results in increased abundance of Nitrates] which results in increased expression of SEC31A mRNA (PMID 35964746)
- [Particulate Matter results in increased abundance of Nitrates] which results in increased expression of SELENOW mRNA (PMID 35964746)
- [Particulate Matter results in increased abundance of Nitrates] which results in increased expression of SELL mRNA (PMID 35964746)
- [Particulate Matter results in increased abundance of Nitrates] which results in increased expression of SEM1 mRNA (PMID 35964746)
- [Particulate Matter results in increased abundance of Nitrates] which results in increased expression of SEPTIN11 mRNA (PMID 35964746)
- [Particulate Matter results in increased abundance of Nitrates] which results in increased expression of SEPTIN7 mRNA (PMID 35964746)
- [Particulate Matter results in increased abundance of Nitrates] which results in increased expression of SERBP1 mRNA (PMID 35964746)
- [Particulate Matter results in increased abundance of Nitrates] which results in increased expression of SERINC5 mRNA (PMID 35964746)
- [Particulate Matter results in increased abundance of Nitrates] which results in increased expression of SERP1 mRNA (PMID 35964746)
- [Particulate Matter results in increased abundance of Nitrates] which results in increased expression of SERPINB1A mRNA (PMID 35964746)
- [Particulate Matter results in increased abundance of Nitrates] which results in increased expression of SERPINB6A mRNA (PMID 35964746)
- [Particulate Matter results in increased abundance of Nitrates] which results in increased expression of SET mRNA (PMID 35964746)
- [Particulate Matter results in increased abundance of Nitrates] which results in increased expression of SF3A1 mRNA (PMID 35964746)
- [Particulate Matter results in increased abundance of Nitrates] which results in increased expression of SF3A2 mRNA (PMID 35964746)
- [Particulate Matter results in increased abundance of Nitrates] which results in increased expression of SF3A3 mRNA (PMID 35964746)
- [Particulate Matter results in increased abundance of Nitrates] which results in increased expression of SF3B3 mRNA (PMID 35964746)
- [Particulate Matter results in increased abundance of Nitrates] which results in increased expression of SF3B4 mRNA (PMID 35964746)
- [Particulate Matter results in increased abundance of Nitrates] which results in increased expression of SF3B5 mRNA (PMID 35964746)
- [Particulate Matter results in increased abundance of Nitrates] which results in increased expression of SF3B6 mRNA (PMID 35964746)
- [Particulate Matter results in increased abundance of Nitrates] which results in increased expression of SFN mRNA (PMID 35964746)
- [Particulate Matter results in increased abundance of Nitrates] which results in increased expression of SFPQ mRNA (PMID 35964746)
- SFTPD gene mutant form results in increased abundance of Nitrates (PMID 24465666)
- [Particulate Matter results in increased abundance of Nitrates] which results in increased expression of SFXN1 mRNA (PMID 35964746)
- [Particulate Matter results in increased abundance of Nitrates] which results in increased expression of SGF29 mRNA (PMID 35964746)
- [Particulate Matter results in increased abundance of Nitrates] which results in increased expression of SH2B3 mRNA (PMID 35964746)
- [Particulate Matter results in increased abundance of Nitrates] which results in increased expression of SH3BGRL mRNA (PMID 35964746)
- [Particulate Matter results in increased abundance of Nitrates] which results in increased expression of SH3BGRL2 mRNA (PMID 35964746)
- [Particulate Matter results in increased abundance of Nitrates] which results in increased expression of SH3BGRL3 mRNA (PMID 35964746)
- [Particulate Matter results in increased abundance of Nitrates] which results in increased expression of SH3BP5 mRNA (PMID 35964746)
- [Particulate Matter results in increased abundance of Nitrates] which results in increased expression of SH3GLB2 mRNA (PMID 35964746)
- [Particulate Matter results in increased abundance of Nitrates] which results in increased expression of SHARPIN mRNA (PMID 35964746)
- [Particulate Matter results in increased abundance of Nitrates] which results in increased expression of SHISA5 mRNA (PMID 35964746)
- [Particulate Matter results in increased abundance of Nitrates] which results in increased expression of SIGLECG mRNA (PMID 35964746)
- [Particulate Matter results in increased abundance of Nitrates] which results in increased expression of SIL1 mRNA (PMID 35964746)
- [Particulate Matter results in increased abundance of Nitrates] which results in increased expression of SIPA1 mRNA (PMID 35964746)
- [Particulate Matter results in increased abundance of Nitrates] which results in increased expression of SIRT3 mRNA (PMID 35964746)
- [Particulate Matter results in increased abundance of Nitrates] which results in increased expression of SKAP2 mRNA (PMID 35964746)
- [Particulate Matter results in increased abundance of Nitrates] which results in increased expression of SLAIN2 mRNA (PMID 35964746)
- [Particulate Matter results in increased abundance of Nitrates] which results in increased expression of SLAMF1 mRNA (PMID 35964746)
- [Particulate Matter results in increased abundance of Nitrates] which results in increased expression of SLAMF6 mRNA (PMID 35964746)
- [Particulate Matter results in increased abundance of Nitrates] which results in increased expression of SLC15A4 mRNA (PMID 35964746)
- [Particulate Matter results in increased abundance of Nitrates] which results in increased expression of SLC24A3 mRNA (PMID 35964746)
- [Particulate Matter results in increased abundance of Nitrates] which results in increased expression of SLC25A11 mRNA (PMID 35964746)
- [Particulate Matter results in increased abundance of Nitrates] which results in increased expression of SLC25A28 mRNA (PMID 35964746)
- [Particulate Matter results in increased abundance of Nitrates] which results in increased expression of SLC25A4 mRNA (PMID 35964746)
- [Particulate Matter results in increased abundance of Nitrates] which results in increased expression of SLC2A3 mRNA (PMID 35964746)
- [Particulate Matter results in increased abundance of Nitrates] which results in increased expression of SLC30A5 mRNA (PMID 35964746)
- [Particulate Matter results in increased abundance of Nitrates] which results in increased expression of SLC35A4 mRNA (PMID 35964746)
- [Particulate Matter results in increased abundance of Nitrates] which results in increased expression of SLC35C1 mRNA (PMID 35964746)
- [Particulate Matter results in increased abundance of Nitrates] which results in increased expression of SLC35C2 mRNA (PMID 35964746)
- [Particulate Matter results in increased abundance of Nitrates] which results in increased expression of SLC38A10 mRNA (PMID 35964746)
